DTTP biosynthesis in Salmonella paratyphi B (strain ATCC BAA-1250 / SPB7)

Class: Pyrimidine metabolism

Member: Thymidylate synthase, gene thyA (SPAB_03733), UniProt A9N2L7, EC 2.1.1.45
  dUMP + (6R)-5,10-methylene-5,6,7,8-tetrahydrofolate = 7,8-dihydrofolate + dTMP [RHEA:12104]
  Location: Cytoplasm
  Evidence for the pathway: by sequence model
